Compound: 3-Fluorobenzoyl-CoA
KEGG compound C02792

[Properties]
  Formula: C28H39FN7O17P3S
  Exact mass: 889.1320
  Mol weight: 889.63

[Cross-references]
  PubChem: 5743
  ChEBI: 28042
  NIKKAJI: J1.748.827I
